MNXR201000: lipid IVA 3-deoxy-D-manno-octulosonic acid transferase

Reaction: CMP (MNXM1103302) + an alpha-Kdo-(2->6)-lipid IVA (MNXM1133693) + H(+) (MNXM1) = a lipid IVA (MNXM1133692) + CMP-3-deoxy-beta-D-manno-octulosonate (MNXM1364525)
Mass and charge balanced.
Compounds:
- CMP (MNXM1103302; chebi:60377), C9H12N3O8P, charge -2, SMILES NC1=NC(=O)N([C@@H]2O[C@H](COP(=O)([O-])[O-])[C@@H](O)[C@H]2O)C=C1
- an alpha-Kdo-(2->6)-lipid IVA (MNXM1133693; chebi:176428), C32H45N2O30P2*4, charge -5, SMILES [*][C@@H](O)CC(=O)N[C@H]1[C@H](OC[C@H]2O[C@H](OP(=O)([O-])[O-])[C@H](NC(=O)C[C@@H]([*])O)[C@@H](OC(=O)C[C@@H]([*])O)[C@@H]2O)O[C@H](CO[C@]2(C(=O)[O-])C[C@@H](O)[C@@H](O)[C@@H]([C@H](O)CO)O2)[C@@H](OP(=O)([O-])[O-])[C@@H]1OC(=O)C[C@@H]([*])O
- H(+) (MNXM1; mnx:PROTON), H, charge 1, SMILES [H+]
- a lipid IVA (MNXM1133692; chebi:176425), C24H34N2O23P2*4, charge -4, SMILES [*][C@@H](O)CC(=O)N[C@H]1[C@H](OC[C@H]2O[C@H](OP(=O)([O-])[O-])[C@H](NC(=O)C[C@@H]([*])O)[C@@H](OC(=O)C[C@@H]([*])O)[C@@H]2O)O[C@H](CO)[C@@H](OP(=O)([O-])[O-])[C@@H]1OC(=O)C[C@@H]([*])O
- CMP-3-deoxy-beta-D-manno-octulosonate (MNXM1364525; chebi:85987), C17H24N3O15P, charge -2, SMILES NC1=NC(=O)N([C@@H]2O[C@H](COP(=O)([O-])O[C@@]3(C(=O)[O-])C[C@@H](O)[C@@H](O)[C@@H]([C@H](O)CO)O3)[C@@H](O)[C@H]2O)C=C1
EC numbers: 2.4.99.12 (lipid IVA 3-deoxy-D-manno-octulosonic acid transferase)

The same reaction in each source database:
- Rhea 67844: a lipid IVA + CMP-3-deoxy-beta-D-manno-octulosonate = an alpha-Kdo-(2->6)-lipid IVA + CMP + H(+)
